Reaction: H2O + 2-Aminobenzoyl-ILRSSKQ-N-(2,4-dinitrophenyl)ethylenediamine <-> SSKQ-N-(2,4-dinitrophenyl)ethylenediamine + 2-Aminobenzoyl-ILR (SABIO-RK)

Homo sapiens: Serine endopeptidases (EC 3.4.21), KLK6 (Q92876). Source: Substrate specificity of human kallikrein 6: salt and glycosaminoglycan activation effects (PMID 16321973).
  - 2-Aminobenzoyl-ILRSSKQ-N-(2,4-dinitrophenyl)ethylenediamine + H2O => SSKQ-N-(2,4-dinitrophenyl)ethylenediamine + 2-Aminobenzoyl-ILR; recombinant; pH 7.5, 37 °C; kcat/Km(2-Aminobenzoyl-ILRSSKQ-N-(2,4-dinitrophenyl)ethylenediamine) 2.424e+06 M^-1 s^-1, concentration(unknown compound) 7.5e-09 to 1.5e-08 M, Km(2-Aminobenzoyl-ILRSSKQ-N-(2,4-dinitrophenyl)ethylenediamine) 5.9e-06 M, concentration(2-Aminobenzoyl-ILRSSKQ-N-(2,4-dinitrophenyl)ethylenediamine) 1e-07 to 1e-05 M, kcat 14.3 s^-1
  - H2O + 2-Aminobenzoyl-ILRSSKQ-N-(2,4-dinitrophenyl)ethylenediamine => SSKQ-N-(2,4-dinitrophenyl)ethylenediamine + 2-Aminobenzoyl-ILR; recombinant; pH 9, 37 °C; Km(2-Aminobenzoyl-ILRSSKQ-N-(2,4-dinitrophenyl)ethylenediamine) 1.92e-05 M, kcat/Km(2-Aminobenzoyl-ILRSSKQ-N-(2,4-dinitrophenyl)ethylenediamine) 2.71e+05 M^-1 s^-1, concentration(2-Aminobenzoyl-ILRSSKQ-N-(2,4-dinitrophenyl)ethylenediamine) 1e-07 to 1e-05 M, kcat 5.2 s^-1, concentration(unknown compound) 7.5e-09 to 1.5e-08 M